cholan-2,3,24-tryl-2,3,24-trisulfate
organism not stated, Comparative Toxicogenomics Database, MeSH C561233

Interactions in context:
- cholan-2,3,24-tryl-2,3,24-trisulfate binds to and results in increased activity of NR1I2 protein (PMID 21599020)
